L-arabinose degradation via L-ribulose in Yersinia pseudotuberculosis serotype IB (strain PB1/+)

Class: Carbohydrate degradation

Sub-pathway: D-xylulose 5-phosphate from L-arabinose (bacterial route)
Step 1 of 3: L-arabinose isomerase, gene araA (YPTS_2242), UniProt B2K4K7, EC 5.3.1.4
  beta-L-arabinopyranose = L-ribulose [RHEA:14821]
  Cofactors: Mn(2+)
  Function: Catalyzes the conversion of L-arabinose to L-ribulose.
  Evidence for the pathway: by sequence model
